MNXR144806: Isobranched, glucose lipoteichoic acid synthesis

Reaction: Isobranched, glucose lipoteichoic acid (MNXM18750) = 2.95e-05 Isoheptadecanoyllipoteichoic acid (n=24), linked, glucose substituted (MNXM8760) + 2.96e-05 Isohexadecanoyllipoteichoic acid (n=24), linked, glucose substituted (MNXM8764) + 2.97e-05 Isopentadecanoyllipoteichoic acid (n=24), linked, glucose substituted (MNXM8771) + 2.98e-05 Isotetradecanoyllipoteichoic acid (n=24), linked, glucose substituted (MNXM8776)
Not balanced or not checked.

The same reaction in each source database:
- ModelSEED rxn12475 (Isobranched, glucose lipoteichoic acid synthesis): 2.95e-05 Isoheptadecanoyllipoteichoic acid (n=24), linked, glucose substituted + 2.98e-05 Isotetradecanoyllipoteichoic acid (n=24), linked, glucose substituted + 2.97e-05 Isopentadecanoyllipoteichoic acid (n=24), linked, glucose substituted + 2.96e-05 Isohexadecanoyllipoteichoic acid (n=24), linked, glucose substituted = Isobranched, glucose lipoteichoic acid
